Downregulation of Notch Signaling Pathway in Late Preterm and Term Placentas from Pregnancies Complicated by Preeclampsia
Downregulation of Notch Signaling Pathway in Late Preterm and Term Placentas from Pregnancies Complicated by Preeclampsia. Persefoni Fragkiadaki, et al. PLoS One. 2015;10(5):e0126163. PMC4427301, F4

. Schematic depiction of the studied Notch signaling pathway molecules in late preterm and term placentas.

Candidate Homo sapiens genes, from OCR of the figure and alias matching: DLL3, JAG2, DLL4, JAG1, NOTCH2, NOTCH3, HEY2, HEY1
